Curated chemical-gene interactions, Comparative Toxicogenomics Database
Organism: Mus musculus

Interactions in context:
- the compound results in increased expression of and results in increased secretion of TNF protein (PMID 28535995)

Compound: walleminone (MeSH C000604653)
